MNXR131233: 4-hydroxyacetophenone monooxygenase

Reaction: 4-hydroxy-3-methylacetophenone + O2 + NADPH = 4-Hydroxy-3-methylphenyl acetate + NADP(+) + H2O
Not balanced or not checked.
Compounds:
- 4-hydroxy-3-methylacetophenone (MNXM151165; chebi:166495), C9H10O2, charge 0, SMILES CC(=O)C1=CC=C(O)C(C)=C1
- O2 (MNXM735438; chebi:15379), O2, charge 0, SMILES O=O
- NADPH (MNXM738702; chebi:57783), C21H26N7O17P3, charge -4, SMILES NC(=O)C1=CN([C@@H]2O[C@H](COP(=O)([O-])OP(=O)([O-])OC[C@H]3O[C@@H](N4C=NC5=C4N=CN=C5N)[C@H](OP(=O)([O-])[O-])[C@@H]3O)[C@@H](O)[C@H]2O)C=CC1
- 4-Hydroxy-3-methylphenyl acetate (MNXM166378; sabiorkM:27583)
- NADP(+) (MNXM5; chebi:58349), C21H25N7O17P3, charge -3, SMILES NC(=O)C1=CC=C[N+]([C@@H]2O[C@H](COP(=O)([O-])OP(=O)([O-])OC[C@H]3O[C@@H](N4C=NC5=C4N=CN=C5N)[C@H](OP(=O)([O-])[O-])[C@@H]3O)[C@@H](O)[C@H]2O)=C1
- H2O (WATER; mnx:WATER), H2O, charge 0, SMILES [H]O[H]
EC numbers: 1.14.13.84 (4-hydroxyacetophenone monooxygenase)

The same reaction in each source database:
- SABIO-RK 12329: H+ + NADPH + O2 + 4-Hydroxy-3-methylacetophenone = H2O + NADP+ + 4-Hydroxy-3-methylphenyl acetate
